MLL Fusion
Type: fusion protein
Organism: Homo sapiens
Identifier: SIGNOR-FP14

Curated causal relations that act on it:
MEN1 (Menin) up-regulates the activity of MLL Fusion (fusion protein) by binding.
  Evidence (PMID 16239140; Mus musculus, myeloid progenitor cell): We demonstrate here that oncogenic MLL fusion proteins retain an ability to stably associate with menin through a high-affinity, amino-terminal, conserved binding motif and that this interaction is required for the initiation of MLL-mediated leukemogenesis.These results demonstrate that a human oncoprotein is critically dependent on direct physical interaction with a tumor suppressor protein for its oncogenic activity.